PDHA1: pathway-derived functional interactions
Reactome functional interaction network. Organism: Homo sapiens.

PDHA1 acts on and is inhibited (-) by [catalysis, inhibition, same complex] DLAT.
PDHA1 is acted on by [catalysis] PDK1, PDK3, PDK4, PDP1, PDP2, PDPR.
PDHA1 is acted on by [expression control] FOS, JUN, SP1, TFAP2A.
PDHA1 is functionally linked, without direction, to [catalysis, inhibition] PDK2.
PDHA1 is functionally linked, without direction, to [same complex, same reaction] DLD, PDHB, PDHX.
PDHA1 is functionally linked, without direction, to [same complex, shared input] CLPP, CLPX.
PDHA1 is functionally linked, without direction, to [same reaction] PDHA2.